Sulfite metabolism in an organism that the file does not name
Subsystem of Published model iMA945, a genome-scale metabolic model of an organism that the file does not name. It holds 1 reaction.
The model file names no subsystems; reactions are grouped by the subsystem or pathway that their identifiers have in BiGG, VMH, KEGG or MetaCyc, so a group may be only a fragment of its pathway.

1. Cyanide sulfurtransferase, EC 2.8.1.1
   cyan + tsul → h + so3 + tcynt  (cytoplasm)